Pathway: heme A biosynthesis
Organism: Rickettsia rickettsii (strain Iowa)

Class: Porphyrin-containing compound metabolism

Sub-pathway: heme A from heme O
Step 1 of 1: Heme A synthase, gene ctaA (RrIowa_0412), UniProt B0BWT1, EC 1.17.99.9
  Fe(II)-heme o + 2 A + H2O => Fe(II)-heme a + 2 AH2 [RHEA:63388]
  Cofactors: heme b
  Location: Cell membrane; Multi-pass membrane protein
  Evidence for the pathway: by sequence model
